Caption: Schematic representation of the different experimental approaches for the study of the metabolism of stem and progenitor cells. In the left panel are depicted the untargeted metabolic analysis, metabolic fingerprint (upper left) and single-cell metabolomics (lower left). The study of the whole metabolite content (untargeted metabolic analysis) of the samples can be performed by using mass spectrometry (MS) and nuclear magnetic resonance (NMR). In the right panel are figured the targeted metabolic approaches, metabolic flux analysis (upper right) and in vivo cell metabolism (lower right), which focus on the study of metabolites possibly involved in a specific pathway. Several techniques can be applied to study targeted metabolic analysis, including MS, NMR, magnetic resonance imaging (MRI), magnetic resonance spectrometry (MRS), positron emission tomography (PET), single photon emission tomography (SPECT), oxygen consumption rate (OCR) and Biosensor.
Paper: Metabolism of Stem and Progenitor Cells: Proper Methods to Answer Specific Questions. Giuseppe Martano, et al. Front Mol Neurosci. 2019;12:151. PMC6584756, F1
Pathway figure: Schematic representation of the different experimental approaches for the study of the metabolism of stem and progenitor cells
